GMP synthase [glutamine-hydrolyzing] (Burgundy, isoform B, bur, UniProt Q8MSU9)

Organism: not recorded
EC: 3.6.1.-; 6.3.5.2
Copies in the complex: 2

Reactions catalysed:
Adenosine triphosphate + Xanthylic acid + Water + L-Glutamine => Adenosine monophosphate + Pyrophosphate + L-Glutamic acid + Guanosine monophosphate